Pathway figure: Signaling network of HER-2-mediated NFKB activation in radio- andlor chemo-resistant breast cancer cells
Paper: HER-2 and NF-κB as the Targets for Therapy-resistant Breast Cancer. Kazi M. Ahmed, et al. Anticancer Res. ;26(0):4235-4243. PMC3658609, Figure 1
Possible Homo sapiens genes, matched automatically to the figure's text: AKT3, PIK3CA, PIK3R5, AKT1, IKBKG, PIK3R4, ERBB2, PIK3R6, PIK3CD, PIK3CG, AKT2, PIK3R3, IKBKB, PIK3CB, PTEN, CHUK, NFKB1

Caption: Signaling network of HER-2-mediated NF-κB activation in radio- andlor chemo-resistant breast cancer cells. overexpression of HER-2 firstly activates pI3K/Akt pathway that, in turn, activates NF-κB. Activated NF-κB then induces a group of pro-survival genes including cyclin B1, mitochondrial antioxidant MnSOD and importantly, the HER-2 gene itself, leading to the radio-and/or chemo-resistant phenotype in HER-2-positive cancer cells.
